Organism: Homo sapiens

Regulation collected from pathway and interaction resources:
AR (Androgen receptor) regulates transcription of [this gene product] [HTRIdb; PMID 20610535]
Binding partners, no direction known: FKBP8 [HINT, InnateDB, IntAct; PMID 17082457, 18459960]; VAPA [ELM, HINT, IntAct; PMID 19289470, 33961781, 35271311]

Intercellular roles and location: cell surface, extracellular, intracellular, peripheral, receptor, transmembrane

Target: ZFYVE27
Identifier: Q5T4F4
Protein name: Protrudin